Pathway figure: The proposed pathways activated by LPS to modulate mTOR-dependent autophagy and the production of pro-inflammatory cytokines in Caco-2 and HT-29 cells
Paper: Boosting mTOR-dependent autophagy via upstream TLR4-MyD88-MAPK signalling and downstream NF-κB pathway quenches intestinal inflammation and oxidative stress injury. Mingxia Zhou, et al. EBioMedicine. 2018 Sep;35:345-360. PMC6161481, F8
Possible Homo sapiens genes, matched automatically to the figure's text: MYD88, TAB2, TAB1, MTOR, IL1B, TLR4
Possible Mus musculus genes, matched automatically to the figure's text: Myd88, Tab2, Tab1, Mtor

Caption: Schematic representation of the proposed pathways activated by LPS to modulate mTOR-dependent autophagy and the production of pro-inflammatory cytokines in Caco-2 and HT-29 cells. Mammalian TLR4 (Toll like receptor 4) is essential for LPS recognition and subsequent immune responses against gram-negative bacteria. Formation of LPS-TLR4 complex causes the recruitment of intracellular adaptor protein MyD88 (myeloid differentiation primary response gene 88) and leads to the formation of TAK1/TAB1/TAB2 complex. Then the activation of MAPKs (p38 kinase, JNK and ERK) induces the phosphorylation of mTOR and the activation of canonical NF-κB pathway. The IKK complex (Fig. not shown) phosphorylates IκBα, which leads to its ubiquitylaiton and subsequent degradation. The mTOR-dependent inhibition of autophagy was further suppressed by activated NF-κB signalling. This allows p50 and p65 to translocated to the nucleus and induce the expression of pro-inflammatory cytokines.
